MNXR155952: Psd5p c Demand reaction

Reaction: psi-UMP (MNXM2276) [side 1] = psi-UMP (MNXM2276) [side 2]
Mass and charge balanced. Transport between compartments.
Compounds:
- psi-UMP (MNXM2276; chebi:58380), C9H11N2O9P, charge -2, SMILES O=C1NC=C([C@@H]2O[C@H](COP(=O)([O-])[O-])[C@@H](O)[C@H]2O)C(=O)N1

The same reaction in each source database:
- BiGG DM_psd5p_c (Psd5p c Demand reaction): Pseudouridine 5  phosphate C9H11N2O9P [model boundary] = Pseudouridine 5  phosphate C9H11N2O9P [cytosol]
